Network: Severing of microtubule, SPAST/KATN
KEGG network element N01839, Homo sapiens
Type: Reference

Definition:
SPAST,(KATNA1+KATNB1) -| (TUBA+TUBB)

Steps:
1. SPAST,(KATNA1+KATNB1) (SPAST, (KATNA1+KATNB1)) inhibits (TUBA+TUBB) ((TUBA1A, TUBA1B, TUBA1C, TUBA3C, TUBA3D, TUBA3E, TUBA4A, TUBA8)+(TUBB, TUBB1, TUBB2A, TUBB2B, TUBB3, TUBB4A, TUBB4B, TUBB6, TUBB8)).

Genes:
SPAST; spastin (GeneID 6683)
KATNA1; katanin catalytic subunit A1 (GeneID 11104)
KATNB1; katanin regulatory subunit B1 (GeneID 10300)
TUBA1A; tubulin alpha 1a (GeneID 7846)
TUBA1B; tubulin alpha 1b (GeneID 10376)
TUBA1C; tubulin alpha 1c (GeneID 84790)
TUBA3C; tubulin alpha 3c (GeneID 7278)
TUBA3D; tubulin alpha 3d (GeneID 113457)
TUBA3E; tubulin alpha 3e (GeneID 112714)
TUBA4A; tubulin alpha 4a (GeneID 7277)
TUBA8; tubulin alpha 8 (GeneID 51807)
TUBB; tubulin beta class I (GeneID 203068)
TUBB1; tubulin beta 1 class VI (GeneID 81027)
TUBB2A; tubulin beta 2A class IIa (GeneID 7280)
TUBB2B; tubulin beta 2B class IIb (GeneID 347733)
TUBB3; tubulin beta 3 class III (GeneID 10381)
TUBB4A; tubulin beta 4A class IVa (GeneID 10382)
TUBB4B; tubulin beta 4B class IVb (GeneID 10383)
TUBB6; tubulin beta 6 class V (GeneID 84617)
TUBB8; tubulin beta 8 class VIII (GeneID 347688)

Network maps:
Cytoskeleton in neurons (nt06541)

References:
Sharp DJ and Ross JL. Microtubule-severing enzymes at the cutting edge. J Cell Sci 125:2561-9 (2012) PMID:22595526
Kuo YW and Howard J. Cutting, Amplifying, and Aligning Microtubules with Severing Enzymes. Trends Cell Biol 31:50-61 (2021) PMID:33183955
Costa AC and Sousa MM. The Role of Spastin in Axon Biology. Front Cell Dev Biol 10:934522 (2022) PMID:35865632
